CALML3: innate immunity interactions
Curated in InnateDB. Organism: Homo sapiens.

EZH2 interacts with CALML3 (physical association). anti bait coimmunoprecipitation, epithelial cell, prostate gland, PMID 24457600; affinity chromatography technology, PMID 24457600